# Opiate Addiction
Organism: Homo sapiens
Source: DisGeNet, disease

Members (6):
- BMPER, C9, CES1, NAV3, PENK, TTC9